A KEGG ortholog group

[Diseases]
- Facioscapulohumeral muscular dystrophy (H00591)

[Functional classification]
- KEGG Orthology (KO) > Brite Hierarchies > Protein families: genetic information processing > Spliceosome
- Spliceosome > Complex C > Other components > Complex C specific factors

Name of this ortholog: protein FRG1
KEGG ortholog K13122
Symbol: FRG1

[Genes in model organisms]
- Homo sapiens (human): FRG1
- Mus musculus (house mouse): Frg1
- Drosophila melanogaster (fruit fly): FRG1
- Caenorhabditis elegans (nematode): frg-1
- Rattus norvegicus (rat): Frg1, Frg1-ps1
- Danio rerio (zebrafish): frg1
- Schizosaccharomyces pombe (fission yeast): frg1

[References]
- Gabellini D et al. Facioscapulohumeral muscular dystrophy in mice overexpressing FRG1. Nature 439:973-7 (2006) doi:10.1038/nature04422
- Neguembor MV et al. FSHD muscular dystrophy region gene 1 binds Suv4-20h1 histone methyltransferase and impairs myogenesis. J Mol Cell Biol 5:294-307 (2013) doi:10.1093/jmcb/mjt018
